Vitamin B12 metabolism in Homo sapiens
Subsystem of Recon3D, a genome-scale metabolic model of Homo sapiens. It holds 1 reaction.

- 2 Aquacob(III)alamin + H+ + Nicotinamide adenine dinucleotide - reduced -> 2 Cob II alamin C62H88CoN13O14P + 2 H2O + Nicotinamide adenine dinucleotide in the cytosol. NADH:cob(III)alamine oxidoreductase (EC 1.16.1.3), no gene assigned. MetaNetX MNXR96473.